TCA cycle VII (acetate-producers)

Organisms with evidence: Sulfurisphaera tokodaii str. 7, Helicobacter pylori 26695, Methanococcus maripaludis, Hydrogenobacter thermophilus, Mycobacterium tuberculosis H37Rv, Fasciola hepatica, Clostridium kluyveri, Acetobacter aceti, Trypanosoma brucei, Saccharomyces cerevisiae, Arabidopsis thaliana, Escherichia coli str. K-12 substr. MG1655, Ascaris suum, Homo sapiens, Daucus carota, Haloarcula marismortui, Aspergillus terreus, Salmonella enterica subsp. enterica serovar Typhimurium, Azotobacter vinelandii, Helicobacter pylori SS1, Chlorobium limicola
Source: MetaCyc
The source copy stores no step order; order and directions below are inferred from shared metabolites.

Steps:
1. 2-oxoglutarate + coenzyme A + 2 oxidized ferredoxin [iron-sulfur] cluster <=> succinyl-CoA + CO2 + 2 reduced ferredoxin [iron-sulfur] cluster + H+ (EC 1.2.7.3; 2-OXOGLUTARATE-SYNTHASE-RXN)
   enzyme: 2-oxoglutarate:ferredoxin oxidoreductase [Sulfolobus tokodaii], encoded by ST2300 (P72578); cofactors: a [4Fe-4S] iron-sulfur cluster, thiamine diphosphate, Mg2+
   enzyme: 2-oxoglutarate:acceptor oxidoreductase [Helicobacter pylori], encoded by oorD (O25310) + oorA (O25311) + oorB (O25312) + oorC (O25313)
   enzyme: 2-oxoglutarate synthase [Methanococcus maripaludis], encoded by korD (Q6LWM2) + korG (Q6LXN4) + korB (Q6LXN3) + korA (Q6M1B3)
   enzyme: 2-oxoglutarate:ferredoxin oxidoreductase [Hydrogenobacter thermophilus], encoded by korA (Q9AJM0) + korB (Q9AJL9)
   enzyme: 2-oxoglutarate:ferredoxin oxidoreductase [Mycobacterium tuberculosis], encoded by korB (Rv2454c) + korA (Rv2455c); cofactors: thiamine diphosphate
   enzyme: 2-oxoglutarate:ferredoxin oxidoreductase, gene not recorded (protein α subunit + β subunit); cofactors: a [4Fe-4S] iron-sulfur cluster, thiamine diphosphate; inhibited by coenzyme A (competitive)
2. succinyl-CoA + acetate <=> succinate + acetyl-CoA (EC 2.8.3.18; RXN-8807)
   enzyme: acetyl:succinate CoA-transferase, gene not recorded
   enzyme: succinyl-CoA:acetate CoA-transferase [Fasciola hepatica], encoded by ASCT (C6EUD4); located in mitochondrion
   enzyme: succinyl-CoA:CoA transferase [Clostridium kluyveri], encoded by cat1 (CKL_3016)
   enzyme: succinyl-CoA:acetate CoA-transferase [Acetobacter aceti], encoded by aarC (B3EY95)
   enzyme: acetyl:succinate CoA-transferase [Trypanosoma brucei], encoded by ASCT; located in mitochondrial lumen
3. an electron-transfer quinone [out] + succinate <=> an electron-transfer quinol [out] + fumarate (EC 1.3.5.1; RXN-14971)
   enzyme: succinate dehydrogenase (quinone) [Saccharomyces cerevisiae], encoded by SDH4 (YDR178W) + SDH3 (YKL141W) + SDH1 (YKL148C) + SDH2 (YLL041C)
   enzyme: succinate dehydrogenase [Mycobacterium tuberculosis], encoded by sdhA (O53370); located in membrane
   enzyme: succinate dehydrogenase [Arabidopsis thaliana], encoded by SDH1 (At5g66760) + SDH2 (At5g40650) + SDH3-1 (At5g09600) + SDH4 (At2g46505) + SDH5 (At1g47420) + SDH6 (At1g08480) + SDH7-2 (At3g47833) + SDH8 (At2g46390); activated by ATP, an ubiquinol; inhibited by oxaloacetate, thenoyl trifluoro acetone
4. fumarate + H2O <=> (S)-malate (EC 4.2.1.2; FUMHYDR-RXN)
   enzyme: fumarase [Helicobacter pylori], encoded by fumC (HP_1325)
   enzyme: fumarase B [Escherichia coli], encoded by fumB (b4122); inhibited by superoxide
   enzyme: fumarase [Escherichia coli], encoded by fumD (b1675), fumE (b2929); located in cytosol
   enzyme: fumarase, gene not recorded
   enzyme: fumarase [Arabidopsis thaliana], encoded by FUM2 (At5g50950); located in cytosol
   enzyme: fumarase [Ascaris suum], encoded by AY296131 (Q7Z1D9); inhibited by NAD+ (competitive), meso-tartrate (competitive), ATP (competitive)
   enzyme: fumarate hydratase [Homo sapiens], encoded by FH (P07954)
   enzyme: fumarase C [Escherichia coli], encoded by fumC (b1611); inhibited by citrate (competitive), tungstate (competitive); located in cytosol
   enzyme: fumarate hydratase, gene not recorded
   enzyme: fumarase A [Escherichia coli], encoded by fumA (b1612); cofactors: a [4Fe-4S] iron-sulfur cluster; inhibited by superoxide, 2-hydroxy-3-nitropropionate, Ag+, Cd2+, Zn2+, Hg2+
   enzyme: fumarase [Mycobacterium tuberculosis], encoded by fumC (Rv1098c)
5. an electron-transfer quinone [out] + (S)-malate <=> an electron-transfer quinol [out] + oxaloacetate (EC 1.1.5.4; MALATE-DEHYDROGENASE-ACCEPTOR-RXN)
   enzyme: malate:quinone oxidoreductase [Escherichia coli], encoded by mqo (b2210); cofactors: FAD; activated by 1-(3-sn-phosphatidyl)-sn-glycerol 3-phosphate, asolectin, an L-1-phosphatidyl-sn-glycerol, a cardiolipin; inhibited by NAD+ (competitive), ATP (competitive), AMP (competitive), ADP (competitive); located in cytosol, inner membrane (sensu Gram-negative Bacteria)
6. acetyl-CoA + H2O + oxaloacetate => citrate + coenzyme A + H+ (EC 2.3.3.3, 2.3.3.16, 2.3.3.1; CITSYN-RXN)
   enzyme: citrate synthase [Escherichia coli], encoded by gltA (b0720); activated by acetyl-CoA (allosteric), K+, ADP-D-ribose; inhibited by 2-oxoglutarate (allosteric), adenosine 3'-monophosphate (competitive), carboxymethyl-CoA, NADH (allosteric), propanoyl-CoA; located in cytosol
   enzyme: citrate synthase, gene not recorded
   enzyme: citrate synthase [Mycobacterium tuberculosis], encoded by gltA2 (Rv0896)
   enzyme: citrate synthase [Daucus carota], encoded by CS (O80433); located in mitochondrion
   enzyme: citrate synthase [Acetobacter aceti], encoded by aarA (P20901)
   enzyme: citrate synthase [Saccharomyces cerevisiae], encoded by CIT3 (YPR001W)
   enzyme: citrate synthase [Helicobacter pylori], encoded by gltA (HP_0026)
   enzyme: citrate synthase [Escherichia coli], encoded by prpC (b0333); located in cytosol
   enzyme: citrate synthase [Haloarcula marismortui], encoded by citZ (Q5UZI9)
   enzyme: citrate synthase [Homo sapiens], encoded by CS (O75390)
   enzyme: citrate synthase [Arabidopsis thaliana], encoded by CSY4 (At2g44350); located in mitochondrion
   follows step 2
7. citrate <=> cis-aconitate + H2O (EC 4.2.1.3; ACONITATEDEHYDR-RXN)
   enzyme: citrate dehydratase [Homo sapiens], encoded by ACO2 (Q99798); located in mitochondrial lumen
   enzyme: aconitase [Aspergillus terreus], encoded by Aco (O74699); located in mitochondrial lumen
   enzyme: aconitate hydratase [Salmonella enterica], encoded by acnB (STM0158), acnA (STM1712)
   enzyme: citrate hydro-lyase [Escherichia coli], encoded by acnB (b0118); cofactors: a [4Fe-4S] iron-sulfur cluster; located in cytosol
   enzyme: citrate hydro-lyase (cis-aconitate-forming), gene not recorded (protein aconitase)
   enzyme: Cytoplasmic aconitate hydratase [Homo sapiens], encoded by ACO1 (P21399); located in cytosol
   enzyme: aconitase [Arabidopsis thaliana], encoded by ACO1 (At4g35830)
   enzyme: citrate hydro-lyase (cis-aconitate-forming) [Mycobacterium tuberculosis], encoded by acn (Rv1475c)
   enzyme: aconitate hydratase [Saccharomyces cerevisiae], encoded by ACO1 (YLR304C)
   enzyme: citrate hydro-lyase (cis-aconitate-forming) [Escherichia coli], encoded by acnA (b1276); cofactors: a [4Fe-4S] iron-sulfur cluster; located in cytosol
8. cis-aconitate + H2O <=> D-threo-isocitrate (EC 4.2.1.3; ACONITATEHYDR-RXN)
   enzyme: D-threo-isocitrate hydro-lyase (cis-aconitate-forming) [Mycobacterium tuberculosis], encoded by acn (Rv1475c)
   enzyme: D-threo-isocitrate hydro-lyase (cis-aconitate-forming) [Escherichia coli], encoded by acnA (b1276); cofactors: a [4Fe-4S] iron-sulfur cluster; located in cytosol
   enzyme: aconitate hydratase [Saccharomyces cerevisiae], encoded by ACO1 (YLR304C)
   enzyme: D-threo-isocitrate hydro-lyase [Escherichia coli], encoded by acnB (b0118); cofactors: a [4Fe-4S] iron-sulfur cluster; located in cytosol
   enzyme: aconitase [Arabidopsis thaliana], encoded by ACO1 (At4g35830)
   enzyme: aconitate hydratase [Homo sapiens], encoded by ACO1 (P21399); located in cytosol
   enzyme: D-threo-isocitrate hydro-lyase (cis-aconitate-forming), gene not recorded (protein aconitase)
   enzyme: aconitate hydratase [Homo sapiens], encoded by ACO2 (Q99798); located in mitochondrial lumen
9. D-threo-isocitrate + NADP+ <=> 2-oxoglutarate + CO2 + NADPH (EC 1.1.1.42; ISOCITDEH-RXN)
   enzyme: NADP+-dependent isocitrate dehydrogenase [Arabidopsis thaliana], encoded by cICDH (At1g65930)
   enzyme: isocitrate dehydrogenase [Homo sapiens], encoded by IDH2 (P48735), IDH1 (O75874)
   enzyme: isocitrate dehydrogenase [Azotobacter vinelandii], encoded by icd (P16100)
   enzyme: isocitrate dehydrogenase [Haloarcula marismortui], encoded by icd (Q5UXA4)
   enzyme: isocitrate dehydrogenase [Helicobacter pylori], encoded by icd (B2ZP83)
   enzyme: isocitrate dehydrogenase [Escherichia coli], encoded by icd (b1136); cofactors: Mn2+; inhibited by 3-oxalomalate (competitive), oxaloacetate (competitive), glyoxylate (competitive), phenylglyoxal, phosphoenolpyruvate (allosteric); located in cytosol
   enzyme: NADP-dependent isocitrate dehydrogenase [Saccharomyces cerevisiae], encoded by IDP2 (YLR174W); inhibited by 2-oxoglutarate (competitive)
   enzyme: isocitrate dehydrogenase [Mycobacterium tuberculosis], encoded by icd1 (Rv3339c); cofactors: Zn2+, Mg2+
   enzyme: isocitrate dehydrogenase [Chlorobium limicola], encoded by idh (Q8L0X8); cofactors: NADPH; inhibited by oxaloacetate (competitive)

Genes (52): ST2300, oorD, oorA, oorB, oorC, korD, korG, korB, korA, ASCT, cat1, aarC, SDH4, SDH3, SDH1, SDH2, sdhA, SDH3-1, SDH5, SDH6, SDH7-2, SDH8, fumC, fumB, fumD, FUM2, AY296131, FH, fumE, fumA, mqo, gltA, gltA2, CS, aarA, CIT3, prpC, citZ, CSY4, ACO2, Aco, acnB, ACO1, acn, acnA, cICDH, IDH2, icd, IDH1, IDP2, icd1, idh

Identifier: PWY-7254
Synonyms: tricarboxylic acid cycle; citric acid cycle; Krebs cycle; Szent-Gyorgyi-Krebs cycle; TCA cycle VII (acetic acid-producers)
Pathway class: TCA cycle
Expected taxonomic range: Bacteria
Key reactions: acetyl:succinate CoA-transferase
